DLL4: pathway-derived functional interactions
Reactome functional interaction network. Organism: Homo sapiens.

DLL4 acts on [catalysis] RBPJ.
DLL4 is acted on by [activation] APH1A, APH1B, NCSTN, PSENEN.
DLL4 is acted on by [catalysis] ADAM10, F3, MIB1.
DLL4 is acted on by [expression control] EP300.
DLL4 is functionally linked, without direction, to [activation, inhibition] NOTCH2NLB.
DLL4 is functionally linked, without direction, to [same complex, shared input] NOTCH1, NOTCH2, NOTCH3, NOTCH4, RPS27A, UBA52, UBB, UBC.